CXCR4-mediated signaling events (part 1 of 4)
Source: NCI Pathway Interaction Database, through Pathway Commons. Organism: Homo sapiens.
Pathway Commons derived these pairs by rule from the database's reactions. Any PMIDs belong to those reactions, and may not test the pair.

Binary relations derived from the pathway's reactions:
- GTP affects BCAR1 [PMID 10753828, 11369622, 11432831, 12590707, 15728464, 17038317]; CD247, CD3D, CD3E, CD3G, CD4, HLA-DRA, HLA-DRB1, TRAC, TRBC1 [PMID 2470098, 8642247, 9677202, 9692882, 9924026, 12755691 and 2 more]; CRK [PMID 9722546, 11369622, 11432831, 18319399]; CXCL12, CXCR4 [PMID 10521508, 10644702, 12032308, 14602072]; LCK [PMID 1655887, 2470098, 7509794, 8025955, 8642247, 9029085 and 17 more]; PAK1 [PMID 8107774, 9764820, 10559936, 10791986, 10793146, 11094076 and 16 more]; PTK2B [PMID 9722546, 11369622, 18319399]; PTK2 [PMID 10753828, 11369622, 12590707, 15728464]; PXN [PMID 9722546, 10753828, 11369622, 12590707, 15728464, 18319399].
- AKT1 changes the state of BAD [PMID 9346240, 9381178, 9580112, 9636168, 9651683, 10082559 and 121 more]; FOXO1 [PMID 10102273, 10358075, 10358076, 11030146, 11237865, 11311120 and 96 more].
- Each of ARR3, ARRB2, DNM1, HGS changes the state of CXCL12, CXCR4 [PMID 10521508, 10644702, 12032308, 14602072].
- Each of BCAR1, PTK2, PXN changes the state of RAP1B [PMID 17568820, 18319399].
- Each of BLK, FGR changes the state of ARFGAP1 [PMID 1708307, 8125934, 8316840, 8903320, 9115251, 9388229 and 14 more]; CALM1, CALM2, CALM3 [PMID 1708307, 8125934, 8316840, 8903320, 9115251, 9398617 and 16 more]; CHN2 [PMID 1708307, 8125934, 8316840, 8903320, 9115251, 9398617 and 14 more]; HRAS [PMID 1379346, 1708307, 7637786, 7684828, 7828890, 8125934 and 44 more]; KRAS [PMID 1708307, 8125934, 8316840, 8903320, 9115251, 9398617 and 16 more]; NFATC2 [PMID 1708307, 8125934, 8316840, 8903320, 9115251, 9398617 and 14 more]; NRAS [PMID 1379346, 1708307, 8125934, 8316840, 8903320, 9115251 and 24 more]; PRKCA [PMID 1708307, 8125934, 8316840, 8319594, 8486706, 8903320 and 22 more]; PRKCB, PRKCG [PMID 1708307, 8125934, 8316840, 8319594, 8903320, 9115251 and 16 more]; PRKCD [PMID 1708307, 7935392, 8125934, 8316840, 8319594, 8903320 and 21 more]; PRKCE [PMID 1708307, 7737351, 8125934, 8316840, 8319594, 8486706 and 20 more]; PRKCH [PMID 1708307, 8125934, 8316840, 8319594, 8903320, 9115251 and 14 more]; PRKCQ [PMID 1708307, 3919143, 8125934, 8316840, 8319594, 8903320 and 20 more]; PRRT2 [PMID 1708307, 8125934, 8316840, 8903320, 9115251, 9398617 and 15 more]; RASGRP1 [PMID 1708307, 8125934, 8316840, 8903320, 9115251, 9398617 and 15 more]; RASGRP2 [PMID 1708307, 8125934, 8316840, 8903320, 9115251, 9398617 and 15 more]; RRAS [PMID 1708307, 8125934, 8316840, 8903320, 9115251, 9228027 and 22 more]; TRPC3 [PMID 1708307, 8125934, 8316840, 8903320, 9115251, 9398617 and 14 more].
- BLNK changes the state of ARFGAP1 [PMID 1319997, 1708307, 2558572, 3144974, 8125934, 8316840 and 21 more]; CALM1, CALM2, CALM3 [PMID 1319997, 1708307, 2558572, 3144974, 8125934, 8316840 and 23 more]; CHN2 [PMID 1319997, 1708307, 2558572, 3144974, 8125934, 8316840 and 21 more]; HRAS [PMID 1319997, 1379346, 1708307, 2558572, 3144974, 7637786 and 51 more]; KRAS [PMID 1319997, 1708307, 2558572, 3144974, 8125934, 8316840 and 23 more]; NFATC2 [PMID 1319997, 1708307, 2558572, 3144974, 8125934, 8316840 and 21 more]; NRAS [PMID 1319997, 1379346, 1708307, 2558572, 3144974, 8125934 and 31 more]; PRKCA [PMID 1319997, 1374290, 1376928, 1599430, 1705565, 1708307 and 48 more]; PRKCB [PMID 1319997, 1374290, 1376928, 1599430, 1705565, 1708307 and 39 more]; PRKCD [PMID 1319997, 1374290, 1376928, 1599430, 1705565, 1708307 and 38 more]; PRKCE [PMID 1319997, 1374290, 1376928, 1599430, 1705565, 1708307 and 38 more]; PRKCG [PMID 1319997, 1374290, 1376928, 1599430, 1705565, 1708307 and 35 more]; PRKCH [PMID 1319997, 1374290, 1376928, 1599430, 1705565, 1708307 and 32 more]; PRKCQ [PMID 1319997, 1374290, 1376928, 1599430, 1705565, 1708307 and 38 more]; PRRT2 [PMID 1319997, 1708307, 2558572, 3144974, 8125934, 8316840 and 22 more]; RASGRP1 [PMID 1319997, 1374290, 1376928, 1599430, 1705565, 1708307 and 40 more]; RASGRP2 [PMID 1319997, 1374290, 1376928, 1599430, 1705565, 1708307 and 34 more]; RRAS [PMID 1319997, 1708307, 2558572, 3144974, 8125934, 8316840 and 29 more]; TRPC3 [PMID 1319997, 1374290, 1376928, 1599430, 1705565, 1708307 and 36 more].
- BTK changes the state of ARFGAP1 [PMID 1319997, 1708307, 2558572, 3144974, 8125934, 8316840 and 21 more]; CALM1, CALM2, CALM3 [PMID 1319997, 1708307, 2558572, 3144974, 8125934, 8316840 and 23 more]; CHN2 [PMID 1319997, 1708307, 2558572, 3144974, 8125934, 8316840 and 21 more]; HRAS [PMID 1319997, 1379346, 1708307, 2558572, 3144974, 7637786 and 51 more]; KRAS [PMID 1319997, 1708307, 2558572, 3144974, 8125934, 8316840 and 23 more]; NFATC2 [PMID 1319997, 1708307, 2558572, 3144974, 8125934, 8316840 and 21 more]; NRAS [PMID 1319997, 1379346, 1708307, 2558572, 3144974, 8125934 and 31 more]; PRKCA [PMID 1319997, 1374290, 1376928, 1599430, 1705565, 1708307 and 54 more]; PRKCB [PMID 1319997, 1374290, 1376928, 1599430, 1705565, 1708307 and 45 more]; PRKCD [PMID 1319997, 1374290, 1376928, 1599430, 1705565, 1708307 and 54 more]; PRKCE [PMID 1319997, 1374290, 1376928, 1599430, 1705565, 1708307 and 45 more]; PRKCG [PMID 1319997, 1374290, 1376928, 1599430, 1705565, 1708307 and 35 more]; PRKCH [PMID 1319997, 1374290, 1376928, 1599430, 1705565, 1708307 and 32 more]; PRKCQ [PMID 1319997, 1374290, 1376928, 1599430, 1705565, 1708307 and 47 more]; PRRT2 [PMID 1319997, 1708307, 2558572, 3144974, 8125934, 8316840 and 22 more]; RASGRP1 [PMID 1319997, 1374290, 1376928, 1599430, 1705565, 1708307 and 48 more]; RASGRP2 [PMID 1319997, 1374290, 1376928, 1599430, 1705565, 1708307 and 42 more]; RRAS [PMID 1319997, 1708307, 2558572, 3144974, 8125934, 8316840 and 29 more]; TRPC3 [PMID 1319997, 1374290, 1376928, 1599430, 1705565, 1708307 and 43 more].
- CBL changes the state of ARFGAP1 [PMID 1708307, 8125934, 8316840, 8903320, 9115251, 9388229 and 14 more]; CALM1, CALM2, CALM3 [PMID 1708307, 8125934, 8316840, 8903320, 9115251, 9398617 and 16 more]; CHN2 [PMID 1708307, 8125934, 8316840, 8903320, 9115251, 9398617 and 14 more]; HRAS [PMID 1379346, 1708307, 7637786, 7684828, 7828890, 8125934 and 44 more]; KRAS [PMID 1708307, 8125934, 8316840, 8903320, 9115251, 9398617 and 16 more]; NFATC2 [PMID 1708307, 8125934, 8316840, 8903320, 9115251, 9398617 and 14 more]; NRAS [PMID 1379346, 1708307, 8125934, 8316840, 8903320, 9115251 and 24 more]; PRKCA [PMID 1334462, 1708307, 2196173, 8125934, 8316840, 8319594 and 26 more]; PRKCB [PMID 1334462, 1708307, 2196173, 8125934, 8316840, 8319594 and 20 more]; PRKCD [PMID 1334462, 1708307, 2196173, 7499357, 7935392, 8125934 and 34 more]; PRKCE [PMID 1334462, 1708307, 2196173, 7737351, 8125934, 8316840 and 25 more]; PRKCG [PMID 1708307, 8125934, 8316840, 8319594, 8903320, 9115251 and 16 more]; PRKCH [PMID 1708307, 8125934, 8316840, 8319594, 8903320, 9115251 and 14 more]; PRKCQ [PMID 1334462, 1708307, 2196173, 3919143, 8125934, 8316840 and 27 more]; PRRT2 [PMID 1708307, 8125934, 8316840, 8903320, 9115251, 9398617 and 15 more]; RASGRP1 [PMID 1334462, 1708307, 2196173, 8125934, 8316840, 8903320 and 21 more]; RASGRP2 [PMID 1334462, 1708307, 2196173, 8125934, 8316840, 8903320 and 21 more]; RRAS [PMID 1708307, 8125934, 8316840, 8903320, 9115251, 9228027 and 22 more]; TRPC3 [PMID 1334462, 1708307, 2196173, 8125934, 8316840, 8903320 and 19 more].
- CDC42 changes the state of PAK1 [PMID 8107774, 10559936, 10793146, 10975528, 11278486, 11804587 and 11 more].
- CSK changes the state of LCK [PMID 1639064, 1696179, 2141684, 2415973, 2503711, 3352600 and 78 more].
- CXCL12 changes the state of CDC42, RAC1 [PMID 15618472, 15872091]; GNA13, GNB1, GNG2 [PMID 17056591]; PIK3CA, PIK3CB, PIK3CG, PIK3R1, PIK3R6 [PMID 7637810, 8086421, 8090789, 8382774, 9637919, 9722546 and 5 more]; PTK2 [PMID 10640419, 10753828, 10984371, 11054866, 11369622, 11872090 and 3 more]; RALB [PMID 18227351]; RAP2A [PMID 12133960]; SSH1 [PMID 16230460].
- CXCR4 changes the state of CDC42, RAC1 [PMID 15618472, 15872091]; GNA13, GNB1, GNG2 [PMID 17056591]; PIK3CA, PIK3CB, PIK3CG, PIK3R1, PIK3R6 [PMID 7637810, 8086421, 8090789, 8382774, 9637919, 9722546 and 5 more]; PTK2 [PMID 10640419, 10753828, 11054866, 11369622, 12055238, 12590707 and 2 more]; RALB [PMID 18227351]; RAP2A [PMID 12133960]; SSH1 [PMID 16230460].
- FYN changes the state of ARFGAP1 [PMID 1708307, 8125934, 8316840, 8903320, 9115251, 9388229 and 14 more]; CALM1, CALM2, CALM3 [PMID 1708307, 8125934, 8316840, 8903320, 9115251, 9398617 and 16 more]; CHN2 [PMID 1708307, 8125934, 8316840, 8903320, 9115251, 9398617 and 15 more]; HRAS [PMID 1371879, 1377053, 1379346, 1569084, 1708307, 1721591 and 143 more]; KRAS [PMID 1371879, 1377053, 1569084, 1708307, 1721591, 1898771 and 121 more]; NFATC2 [PMID 1708307, 8125934, 8316840, 8903320, 9115251, 9398617 and 14 more]; NRAS [PMID 1371879, 1377053, 1379346, 1569084, 1708307, 1721591 and 127 more]; PRKCA [PMID 1334462, 1708307, 2196173, 8125934, 8316840, 8319594 and 26 more]; PRKCB [PMID 1334462, 1708307, 2196173, 8125934, 8316840, 8319594 and 20 more]; PRKCD [PMID 1334462, 1708307, 2196173, 7499357, 7935392, 8125934 and 35 more]; PRKCE [PMID 1334462, 1708307, 2196173, 7737351, 8125934, 8316840 and 25 more]; PRKCG [PMID 1708307, 8125934, 8316840, 8319594, 8903320, 9115251 and 16 more]; PRKCH [PMID 1708307, 8125934, 8316840, 8319594, 8903320, 9115251 and 14 more]; PRKCQ [PMID 1334462, 1708307, 2196173, 3919143, 8125934, 8316840 and 27 more]; PRRT2 [PMID 1708307, 8125934, 8316840, 8903320, 9115251, 9398617 and 15 more]; RASGRP1 [PMID 1334462, 1708307, 2196173, 8125934, 8316840, 8903320 and 21 more]; RASGRP2 [PMID 1334462, 1708307, 2196173, 8125934, 8316840, 8903320 and 21 more]; RRAS [PMID 1708307, 7997267, 8125934, 8316840, 8903320, 9032297 and 28 more]; TRPC3 [PMID 1334462, 1708307, 2196173, 8125934, 8316840, 8903320 and 19 more].
- GAB1 changes the state of ABI1 [PMID 1374684, 1381348, 1652056, 2466336, 2833705, 7543144 and 163 more]; ABI2, WASF1 [PMID 1374684, 1381348, 1652056, 2466336, 2833705, 7543144 and 151 more]; ADAP1 [PMID 1652056, 7982920, 8052307, 9029085, 9307042, 9593664 and 24 more]; AKT1 [PMID 1374684, 1381348, 1652056, 2466336, 2833705, 7543144 and 193 more]; AKT2 [PMID 1374684, 1381348, 1652056, 2466336, 2833705, 7543144 and 149 more]; AKT3 [PMID 1374684, 1381348, 1652056, 2466336, 2833705, 7543144 and 144 more]; APC, ARHGEF4 [PMID 1652056, 7982920, 8052307, 9029085, 9307042, 9593664 and 24 more]; ARAP3 [PMID 1652056, 7982920, 8052307, 9029085, 9307042, 9593664 and 24 more]; ARF6 [PMID 1652056, 7982920, 8052307, 9029085, 9307042, 9593664 and 27 more]; BRK1, CYFIP2, NCKAP1, WASF2 [PMID 1374684, 1381348, 1652056, 2466336, 2833705, 7543144 and 159 more]; BTK [PMID 1374684, 1381348, 1652056, 2466336, 2833705, 7543144 and 159 more]; CYTH1 [PMID 1652056, 7982920, 8052307, 9029085, 9072969, 9307042 and 25 more]; CYTH2 [PMID 1652056, 7982920, 8052307, 9029085, 9072969, 9307042 and 27 more]; CYTH3 [PMID 1652056, 7982920, 8052307, 9029085, 9072969, 9307042 and 28 more]; DOK1 [PMID 1652056, 7982920, 8052307, 9029085, 9307042, 9593664 and 25 more]; EPS8 [PMID 1652056, 7982920, 8052307, 9029085, 9307042, 9593664 and 29 more]; GSN [PMID 1652056, 7982920, 8052307, 8744948, 9029085, 9307042 and 24 more]; HRAS [PMID 1549362, 1652056, 2116237, 2121370, 2833817, 7637787 and 55 more]; ITK [PMID 1374684, 1381348, 1652056, 2466336, 2833705, 7543144 and 147 more]; MTOR [PMID 1652056, 7982920, 8052307, 9029085, 9307042, 9593664 and 27 more]; PDPK1 [PMID 1374684, 1381348, 1652056, 2466336, 2833705, 7543144 and 147 more]; PIK3CA [PMID 1375946, 1381348, 1652056, 1718989, 7499247, 7513258 and 70 more]; RAC1 [PMID 1374684, 1381348, 1652056, 2466336, 2833705, 7479768 and 354 more]; SGK1 [PMID 1652056, 7982920, 8052307, 9029085, 9307042, 9593664 and 25 more]; SOS1 [PMID 1374684, 1381348, 1652056, 2466336, 2833705, 7543144 and 167 more]; VAV2 [PMID 1374684, 1381348, 1652056, 2466336, 2833705, 7543144 and 155 more].
- GNA13 changes the state of RHOA [PMID 7479768, 7721814, 7753201, 8276860, 8643598, 8810315 and 91 more]; RHOB, RHOC [PMID 8276860, 8810315, 9308960, 12101119, 12220504, 12730235 and 3 more].
- Each of GNAI1, GNAI3, GNAO1, GNAZ changes the state of CD3G, CD4, HLA-DRA, HLA-DRB1, TRAC, TRBC1 [PMID 2470098, 8642247, 9677202, 9692882, 9924026, 12755691 and 2 more]; LCK [PMID 2470098, 8642247, 9677202, 9692882, 9924026, 12590707 and 5 more]; PTK2 [PMID 1883394, 8125934, 9846481, 10583594, 10677043, 10753828 and 15 more].
- GNAI2 changes the state of CD3G, CD4, HLA-DRA, HLA-DRB1, TRAC, TRBC1 [PMID 2470098, 8642247, 9677202, 9692882, 9924026, 12755691 and 2 more]; LCK [PMID 2470098, 8642247, 9677202, 9692882, 9924026, 11160627 and 10 more]; PTK2 [PMID 1883394, 8125934, 9846481, 10583594, 10677043, 10753828 and 15 more].
- Each of GNB1, GNG2 changes the state of ABI1 [PMID 1374684, 1381348, 1652056, 2466336, 2833705, 7543144 and 163 more]; ABI2, WASF1 [PMID 1374684, 1381348, 1652056, 2466336, 2833705, 7543144 and 151 more]; ADAP1 [PMID 1652056, 7982920, 8052307, 9029085, 9307042, 9593664 and 24 more]; AKT1 [PMID 1374684, 1381348, 1652056, 2466336, 2833705, 7543144 and 183 more]; AKT2 [PMID 1374684, 1381348, 1652056, 2466336, 2833705, 7543144 and 149 more]; AKT3 [PMID 1374684, 1381348, 1652056, 2466336, 2833705, 7543144 and 144 more]; APC, ARHGEF4 [PMID 1652056, 7982920, 8052307, 9029085, 9307042, 9593664 and 24 more]; ARAP3 [PMID 1652056, 7982920, 8052307, 9029085, 9307042, 9593664 and 24 more]; ARF6 [PMID 1652056, 7982920, 8052307, 9029085, 9307042, 9593664 and 27 more]; BRK1, CYFIP2, NCKAP1, WASF2 [PMID 1374684, 1381348, 1652056, 2466336, 2833705, 7543144 and 159 more]; BTK [PMID 1374684, 1381348, 1652056, 2466336, 2833705, 7543144 and 157 more]; CD247, CD3G [PMID 1374684, 1381348, 2466336, 2470098, 2833705, 7517665 and 127 more]; CD4, HLA-DRA, HLA-DRB1, TRAC, TRBC1 [PMID 2470098, 8642247, 9677202, 9692882, 9924026, 12755691 and 2 more]; CDC42 [PMID 12554777, 15618472, 15872091, 17056591]; CXCL12, CXCR4, PTPN11, PTPN6 [PMID 10506573, 11157475]; CYTH1 [PMID 1652056, 7982920, 8052307, 9029085, 9072969, 9307042 and 25 more]; CYTH2 [PMID 1652056, 7982920, 8052307, 9029085, 9072969, 9307042 and 27 more]; CYTH3 [PMID 1652056, 7982920, 8052307, 9029085, 9072969, 9307042 and 28 more]; DOK1 [PMID 1652056, 7982920, 8052307, 9029085, 9307042, 9593664 and 25 more]; EPS8 [PMID 1652056, 7982920, 8052307, 9029085, 9307042, 9593664 and 29 more]; GAB1 [PMID 1374684, 1381348, 1652056, 2466336, 2833705, 7543144 and 147 more]; GSN [PMID 1652056, 7982920, 8052307, 8744948, 9029085, 9307042 and 24 more]; HRAS [PMID 1549362, 1652056, 2116237, 2121370, 2833817, 7637787 and 67 more]; ITK [PMID 1374684, 1381348, 1652056, 2466336, 2833705, 7543144 and 147 more]; LCK [PMID 1374684, 1381348, 2466336, 2470098, 2833705, 7543144 and 128 more]; MTOR [PMID 1652056, 7982920, 8052307, 9029085, 9307042, 9593664 and 27 more]; PDPK1 [PMID 1374684, 1381348, 1652056, 2466336, 2833705, 7543144 and 146 more]; PIK3CA [PMID 1652056, 7637810, 7982920, 8052307, 8086421, 8090789 and 40 more]; PIK3CB, PIK3R1 [PMID 7637810, 8086421, 8090789, 8382774, 8617750, 8647803 and 23 more]; PIK3CG, PIK3R6 [PMID 7637810, 8086421, 8090789, 8382774, 9637919, 9722546 and 6 more].
- GNB1 changes the state of PLCB1 [PMID 1328213, 8316840, 12039967, 17675482]; PLCB2 [PMID 1328213, 8316840, 10766244, 10779527, 12039967, 12716374 and 2 more]; PLCB3 [PMID 1328213, 8316840, 10669417, 12039967, 17675482]; RAC1 [PMID 1374684, 1381348, 1652056, 2466336, 2833705, 7543144 and 198 more]; SGK1 [PMID 1652056, 7982920, 8052307, 9029085, 9307042, 9593664 and 25 more]; SOS1 [PMID 1374684, 1381348, 1652056, 2466336, 2833705, 7543144 and 167 more]; VAV2 [PMID 1374684, 1381348, 1652056, 2466336, 2833705, 7543144 and 155 more].
- GNG2 changes the state of PLCB1 [PMID 1328213, 8316840, 12039967, 17675482]; PLCB2 [PMID 1328213, 8316840, 10212262, 10766244, 10779527, 12039967 and 3 more]; PLCB3 [PMID 1328213, 8316840, 10669417, 12039967, 17675482]; RAC1 [PMID 1374684, 1381348, 1652056, 2466336, 2833705, 7543144 and 198 more]; SGK1 [PMID 1652056, 7982920, 8052307, 9029085, 9307042, 9593664 and 25 more]; SOS1 [PMID 1374684, 1381348, 1652056, 2466336, 2833705, 7543144 and 167 more]; VAV2 [PMID 1374684, 1381348, 1652056, 2466336, 2833705, 7543144 and 155 more].
- GRAP2 changes the state of ABI1 [PMID 1374684, 1381348, 1652056, 2466336, 2833705, 7543144 and 163 more]; ABI2, WASF1 [PMID 1374684, 1381348, 1652056, 2466336, 2833705, 7543144 and 151 more]; ADAP1 [PMID 1652056, 7982920, 8052307, 9029085, 9307042, 9593664 and 24 more]; AKT1 [PMID 1374684, 1381348, 1652056, 2466336, 2833705, 7543144 and 183 more]; AKT2 [PMID 1374684, 1381348, 1652056, 2466336, 2833705, 7543144 and 149 more]; AKT3 [PMID 1374684, 1381348, 1652056, 2466336, 2833705, 7543144 and 144 more]; APC, ARHGEF4 [PMID 1652056, 7982920, 8052307, 9029085, 9307042, 9593664 and 24 more]; ARAP3 [PMID 1652056, 7982920, 8052307, 9029085, 9307042, 9593664 and 24 more]; ARF6 [PMID 1652056, 7982920, 8052307, 9029085, 9307042, 9593664 and 27 more]; ARFGAP1 [PMID 1708307, 8125934, 8316840, 8903320, 9115251, 9388229 and 14 more]; BRK1, CYFIP2, NCKAP1, WASF2 [PMID 1374684, 1381348, 1652056, 2466336, 2833705, 7543144 and 159 more]; BTK [PMID 1374684, 1381348, 1652056, 2466336, 2833705, 7518558 and 157 more]; CALM1, CALM2, CALM3 [PMID 1708307, 8125934, 8316840, 8903320, 9115251, 9398617 and 16 more]; CHN2 [PMID 1708307, 8125934, 8316840, 8903320, 9115251, 9398617 and 14 more]; CYTH1 [PMID 1652056, 7982920, 8052307, 9029085, 9072969, 9307042 and 25 more]; CYTH2 [PMID 1652056, 7982920, 8052307, 9029085, 9072969, 9307042 and 27 more]; CYTH3 [PMID 1652056, 7982920, 8052307, 9029085, 9072969, 9307042 and 28 more]; DOK1 [PMID 1652056, 7982920, 8052307, 9029085, 9307042, 9593664 and 25 more]; EPS8 [PMID 1652056, 7982920, 8052307, 9029085, 9307042, 9593664 and 29 more]; GAB1 [PMID 1374684, 1381348, 1652056, 2466336, 2833705, 7543144 and 147 more]; GSN [PMID 1652056, 7982920, 8052307, 8744948, 9029085, 9307042 and 24 more]; HRAS [PMID 1379346, 1549362, 1652056, 1708307, 2116237, 2121370 and 106 more]; ITK [PMID 1652056, 7518558, 7982920, 8052307, 8629002, 8630736 and 29 more]; KRAS [PMID 1708307, 8125934, 8316840, 8903320, 9115251, 9398617 and 16 more]; MTOR [PMID 1652056, 7982920, 8052307, 9029085, 9307042, 9593664 and 27 more]; NFATC2 [PMID 1708307, 8125934, 8316840, 8903320, 9115251, 9398617 and 14 more]; NRAS [PMID 1379346, 1708307, 8125934, 8316840, 8903320, 9115251 and 24 more]; PDPK1 [PMID 1374684, 1381348, 1652056, 2466336, 2833705, 7543144 and 146 more]; PIK3CA [PMID 1652056, 7982920, 8052307, 9029085, 9307042, 9593664 and 23 more]; PRKCA [PMID 1334462, 1708307, 2196173, 7612269, 8034732, 8125934 and 31 more].
- GRAP2 changes the state of PRKCB [PMID 1334462, 1708307, 2196173, 7612269, 8034732, 8125934 and 25 more]; PRKCD [PMID 1334462, 1708307, 2196173, 7499357, 7612269, 7935392 and 39 more]; PRKCE [PMID 1334462, 1708307, 2196173, 7612269, 7737351, 8034732 and 30 more]; PRKCG [PMID 1708307, 8125934, 8316840, 8319594, 8903320, 9115251 and 16 more]; PRKCH [PMID 1708307, 8125934, 8316840, 8319594, 8903320, 9115251 and 14 more]; PRKCQ [PMID 1334462, 1708307, 2196173, 3919143, 7612269, 8034732 and 32 more]; PRRT2 [PMID 1708307, 8125934, 8316840, 8903320, 9115251, 9398617 and 15 more]; RAC1 [PMID 1374684, 1381348, 1652056, 2466336, 2833705, 7543144 and 210 more]; RASGRP1 [PMID 1334462, 1708307, 2196173, 7612269, 8034732, 8125934 and 26 more]; RASGRP2 [PMID 1334462, 1708307, 2196173, 7612269, 8034732, 8125934 and 26 more]; RRAS [PMID 1708307, 8125934, 8316840, 8903320, 9115251, 9228027 and 22 more]; SGK1 [PMID 1652056, 7982920, 8052307, 9029085, 9307042, 9593664 and 25 more]; SOS1 [PMID 1374684, 1381348, 1652056, 2466336, 2833705, 7543144 and 156 more]; TRPC3 [PMID 1334462, 1708307, 2196173, 7612269, 8034732, 8125934 and 24 more]; VAV2 [PMID 1374684, 1381348, 1652056, 2466336, 2833705, 7543144 and 145 more].
- GRK2 changes the state of CXCL12 [PMID 10521508, 12032308, 14704365].
- GRK6 changes the state of CXCL12 [PMID 10521508, 12032308, 14704365]; CXCR4 [PMID 10521508, 12032308, 14704365, 19116316, 19276368, 19651622 and 18 more].
- HCK changes the state of ARFGAP1 [PMID 1708307, 8125934, 8316840, 8903320, 9115251, 9388229 and 14 more]; CALM1, CALM2, CALM3 [PMID 1708307, 8125934, 8316840, 8903320, 9115251, 9398617 and 16 more]; CHN2 [PMID 1708307, 8125934, 8316840, 8903320, 9115251, 9398617 and 14 more]; HRAS [PMID 1379346, 1708307, 7637786, 7684828, 7828890, 8125934 and 44 more]; KRAS [PMID 1708307, 8125934, 8316840, 8903320, 9115251, 9398617 and 22 more]; NFATC2 [PMID 1708307, 8125934, 8316840, 8903320, 9115251, 9398617 and 14 more]; NRAS [PMID 1379346, 1708307, 8125934, 8316840, 8903320, 9115251 and 24 more]; PRKCA [PMID 1334462, 1708307, 2196173, 8125934, 8316840, 8319594 and 26 more]; PRKCB [PMID 1334462, 1708307, 2196173, 8125934, 8316840, 8319594 and 20 more]; PRKCD [PMID 1334462, 1708307, 2196173, 7499357, 7935392, 8125934 and 35 more]; PRKCE [PMID 1334462, 1708307, 2196173, 7737351, 8125934, 8316840 and 25 more]; PRKCG [PMID 1708307, 8125934, 8316840, 8319594, 8903320, 9115251 and 16 more]; PRKCH [PMID 1708307, 8125934, 8316840, 8319594, 8903320, 9115251 and 14 more]; PRKCQ [PMID 1334462, 1708307, 2196173, 3919143, 8125934, 8316840 and 27 more]; PRRT2 [PMID 1708307, 8125934, 8316840, 8903320, 9115251, 9398617 and 15 more]; RASGRP1 [PMID 1334462, 1708307, 2196173, 8125934, 8316840, 8903320 and 21 more]; RASGRP2 [PMID 1334462, 1708307, 2196173, 8125934, 8316840, 8903320 and 21 more]; RRAS [PMID 1708307, 8125934, 8316840, 8903320, 9115251, 9228027 and 22 more]; TRPC3 [PMID 1334462, 1708307, 2196173, 8125934, 8316840, 8903320 and 19 more].
- HRAS changes the state of ABI1 [PMID 1652056, 7982920, 8052307, 9029085, 9307042, 9593664 and 38 more]; ABI2, WASF1 [PMID 1652056, 7982920, 8052307, 9029085, 9307042, 9593664 and 25 more]; ADAP1 [PMID 1652056, 7982920, 8052307, 9029085, 9307042, 9593664 and 24 more]; AKT1 [PMID 1652056, 7637810, 7982920, 8052307, 8524413, 8617294 and 63 more]; AKT2, AKT3 [PMID 1652056, 7982920, 8052307, 9029085, 9307042, 9512493 and 24 more]; APC, ARHGEF4 [PMID 1652056, 7982920, 8052307, 9029085, 9307042, 9593664 and 24 more]; ARAP3 [PMID 1652056, 7982920, 8052307, 9029085, 9307042, 9593664 and 24 more]; ARF6 [PMID 1652056, 7982920, 8052307, 9029085, 9307042, 9593664 and 27 more]; BRK1, CYFIP2, NCKAP1 [PMID 1652056, 7982920, 8052307, 9029085, 9307042, 9593664 and 35 more]; BTK, ITK [PMID 1652056, 7982920, 8052307, 9029085, 9307042, 9326591 and 24 more]; CYTH1 [PMID 1652056, 7982920, 8052307, 9029085, 9072969, 9307042 and 25 more]; CYTH2 [PMID 1652056, 7982920, 8052307, 9029085, 9072969, 9307042 and 27 more]; CYTH3 [PMID 1652056, 7982920, 8052307, 9029085, 9072969, 9307042 and 28 more]; DOK1 [PMID 1652056, 7982920, 8052307, 9029085, 9307042, 9593664 and 25 more]; EPS8, SOS1 [PMID 1652056, 7982920, 8052307, 9029085, 9307042, 9593664 and 29 more]; GAB1 [PMID 1652056, 7982920, 8052307, 9029085, 9307042, 9593664 and 28 more]; GSN [PMID 1652056, 7982920, 8052307, 8744948, 9029085, 9307042 and 24 more]; MTOR [PMID 1652056, 7982920, 8052307, 9029085, 9307042, 9593664 and 27 more]; PDPK1 [PMID 1652056, 7982920, 8052307, 9029085, 9307042, 9593664 and 25 more]; PIK3CA [PMID 1375946, 1381348, 1652056, 1718989, 7499247, 7513258 and 55 more]; RAC1 [PMID 1652056, 7627555, 7982920, 8052307, 9029085, 9307042 and 67 more]; SGK1 [PMID 1652056, 7982920, 8052307, 9029085, 9307042, 9593664 and 25 more]; VAV2 [PMID 1652056, 7982920, 8052307, 9029085, 9307042, 9438848 and 25 more]; WASF2 [PMID 1652056, 7982920, 8052307, 9029085, 9307042, 9593664 and 34 more].

Genes (150): ABI1, ABI2, ADAP1, AKT1, AKT2, AKT3, APC, ARAP3, ARF6, ARFGAP1, ARHGEF4, ARR3, ARRB2, BAD, BCAR1, BLK, BLNK, BRK1, BTK, CALM1, CALM2, CALM3, CBL, CD247, CD3D, CD3E, CD3G, CD4, CDC42, CFL1, CHN2, CRK, CSK, CXCL12, CXCR4, CYFIP2, CYTH1, CYTH2, CYTH3, DAPP1, DNM1, DOK1, EPS8, FGR, FOXO1, FYN, GAB1, GNA13, GNAI1, GNAI2, GNAI3, GNAO1, GNAZ, GNB1, GNG2, GRAP2, GRK2, GRK6, GSN, HCK, HGS, HLA-DRA, HLA-DRB1, HRAS, ITCH, ITK, JAK2, KIRREL1, KRAS, LAT, LCK, LCP2, LIMK1, LYN, MAPKAP1, MLST8, MMP9, MTOR, NCKAP1, NFATC2, NPHS1, NPHS2, NRAS, PAG1, PAK1, PDGFB, PDGFRB, PDPK1, PIK3CA, PIK3CB, PIK3CG, PIK3R1, PIK3R6, PLCB1, PLCB2, PLCB3, PLCG1, PLCG2, PLEKHA1, PLEKHA2, PRKCA, PRKCB, PRKCD, PRKCE, PRKCG, PRKCH, PRKCQ, PRKCZ, PRRT2, PTK2, PTK2B, PTPN11, PTPN6, PTPRC, PXN, RAC1, RACK1, RALB, RAP1B, RAP2A, RASGRP1, RASGRP2, RGS1, RHOA, RHOB, RHOC, RICTOR, RRAS, SGK1, SOS1, SRC, SSH1, STAT1, STAT2, STAT3, STAT5A, STAT5B, SYK, TRAC, TRBC1, TRPC3, UBQLN1, VAV1, VAV2, VPS4A, VPS4B, WASF1, WASF2, YES1, ZAP70
Small molecules (2): 1D-myo-inositol 1,4,5-trisphosphate; GTP